Hyaluronic Acid
Sus scrofa, Comparative Toxicogenomics Database, MeSH D006820

Interactions in context:
- EGFR protein affects the chemical synthesis of and affects the localization of Hyaluronic Acid (PMID 21520325)
